Left side:
- acrolein: CHEBI:15368; formula C3H4O, charge 0; SMILES C=CC=O
- O2 [dioxygen]: CHEBI:15379; formula O2, charge 0; SMILES O=O
- H2O [water]: CHEBI:15377; formula H2O, charge 0; SMILES O
Right side:
- acrylate: CHEBI:37080; formula C3H3O2, charge -1; SMILES C=CC(=O)[O-]
- H2O2 [hydrogen peroxide]: CHEBI:16240; formula H2O2, charge 0; SMILES OO
- H(+) [hydron]: CHEBI:15378; formula H, charge 1; SMILES [H+]
Reaction SMILES (left to right): [H]C(=C)C([H])=O.O=O.[H]O[H]>>C=CC(=O)[O-].[H]OO[H].[H+]
Status: approved, chemically balanced.

Enzymes curated in Swiss-Prot (1 proteins, 1 organisms):
- Arabidopsis thaliana (Mouse-ear cress): AAO4, Aldehyde oxidase 4 (Q7G191; experimental; PMID:28188272)

Literature: PMID:2071588, PMID:28188272

These participants make up RHEA:58984: acrolein + O2 + H2O = acrylate + H2O2 + H(+)
Gene Ontology function: GO:0004031 aldehyde oxidase activity
Specific form of: an aldehyde + O2 + H2O = a carboxylate + H2O2 + H(+) (RHEA:16829)
